Relations of Homo sapiens hydrogen peroxide in Comparative Toxicogenomics Database, through Pathway Commons

hydrogen peroxide is produced from diaziquone; diquat; menadione; paraquat.